Docosahexaenoic Acids
Drosophila melanogaster, Comparative Toxicogenomics Database, MeSH D004281

Interactions in context:
- [Eicosapentaenoic Acid co-treated with Docosahexaenoic Acids] inhibits the reaction [Paraquat results in decreased expression of ALPHA-SPEC protein] (PMID 30502405)
- [Eicosapentaenoic Acid co-treated with Docosahexaenoic Acids] results in increased expression of ALPHA-SPEC protein (PMID 30502405)
- Paraquat inhibits the reaction [[Eicosapentaenoic Acid co-treated with Docosahexaenoic Acids] results in increased expression of ALPHA-SPEC protein] (PMID 30502405)
- [Eicosapentaenoic Acid co-treated with Docosahexaenoic Acids] inhibits the reaction [Paraquat results in decreased activity of CS protein] (PMID 30502405)
- [Eicosapentaenoic Acid co-treated with Docosahexaenoic Acids] inhibits the reaction [Paraquat results in decreased expression of ELAV protein] (PMID 30502405)
- [Eicosapentaenoic Acid co-treated with Docosahexaenoic Acids] results in increased expression of ELAV protein (PMID 30502405)
- Paraquat inhibits the reaction [[Eicosapentaenoic Acid co-treated with Docosahexaenoic Acids] results in increased expression of ELAV protein] (PMID 30502405)

Effects on cell and tissue processes:
- [Eicosapentaenoic Acid co-treated with Docosahexaenoic Acids] inhibits the reaction [Paraquat results in increased amyloid fibril formation], in Head (PMID 30502405)
- [Eicosapentaenoic Acid co-treated with Docosahexaenoic Acids] results in decreased amyloid fibril formation, in Head (PMID 30502405)
- Paraquat inhibits the reaction [[Eicosapentaenoic Acid co-treated with Docosahexaenoic Acids] results in decreased amyloid fibril formation], in Head (PMID 30502405)
- [Eicosapentaenoic Acid co-treated with Docosahexaenoic Acids] affects hydrogen peroxide biosynthetic process, in Head (PMID 30502405)
- [Eicosapentaenoic Acid co-treated with Docosahexaenoic Acids] affects the reaction [Paraquat affects hydrogen peroxide biosynthetic process], in Head (PMID 30502405)
- [Eicosapentaenoic Acid co-treated with Docosahexaenoic Acids] inhibits the reaction [Paraquat results in increased lactate biosynthetic process], in Head (PMID 30502405)
- [Eicosapentaenoic Acid co-treated with Docosahexaenoic Acids] inhibits the reaction [Paraquat results in decreased NADH dehydrogenase (ubiquinone) activity], in Head, Mitochondria (PMID 30502405)
- [Eicosapentaenoic Acid co-treated with Docosahexaenoic Acids] results in increased NADH dehydrogenase (ubiquinone) activity, in Head, Mitochondria (PMID 30502405)
- Paraquat inhibits the reaction [[Eicosapentaenoic Acid co-treated with Docosahexaenoic Acids] results in increased NADH dehydrogenase (ubiquinone) activity], in Head, Mitochondria (PMID 30502405)
